Drug Groups (part 3 of 10)
KEGG BRITE hierarchy br08330

Antidiabetic agent:
    D00594 Repaglinide
    D01111 Nateglinide
    D01854 Mitiglinide calcium hydrate
DG01882 Aldose reductase inhibitor
  D02323 Tolrestat
  D12384 Govorestat
  D01688 Epalrestat
  D01715 Risarestat
  D01842 Fidarestat
  D02328 Zopolrestat
  D02835 Alrestatin sodium
  D03803 Lidorestat
  D03805 Minalrestat
  D03806 Ponalrestat
  D03807 Zenarestat
  D05893 Sorbinil
  D06403 Ranirestat
  D12390 Caficrestat
DG02044 Hypoglycemic agent
  DG01684 Biguanide antidiabetic
    DG00112 Phenformin
      D08351 Phenformin
      D08352 Phenformin hydrochloride
    DG00113 Metformin
      D04966 Metformin
      D00944 Metformin hydrochloride
    DG00114 Buformin
      D00595 Buformin
      D02206 Buformin hydrochloride
    D04103 Etoformin hydrochloride
  DG01683 Thiazolidinedione type PPAR agonist
    D00395 Troglitazone
    DG00116 Rosiglitazone
      D08491 Rosiglitazone
      D00596 Rosiglitazone maleate
    DG00117 Pioglitazone
      D08378 Pioglitazone
      D00945 Pioglitazone hydrochloride
    D11923 Lobeglitazone
    DG03060 Leriglitazone
      D11603 Leriglitazone
      D11604 Leriglitazone hydrochloride
    D03493 Ciglitazone
    D03653 Darglitazone sodium
    D03941 Edaglitazone sodium
    D03996 Englitazone sodium
    D05150 Netoglitazone
    D05739 Rivoglitazone
  DG01734 Sulfonylurea
    D00336 Glyburide
    D00271 Chlorpropamide
    DG00115 Tolbutamide
      D00380 Tolbutamide
      D06177 Tolbutamide sodium, sterile
    D02427 Glibornuride
    D00379 Tolazamide
    D02425 Carbutamide
    D00335 Glipizide
    D02430 Gliquidone
    D01599 Gliclazide
    D07117 Metahexamide
    D07118 Glisoxepide
    D00593 Glimepiride
    D00219 Acetohexamide
    D01799 Glyclopyramide
    D02426 Glycyclamide
    D02428 Glisentide
    D02429 Glisolamide
    D04322 Gliamilide
    D04354 Glyhexamide
    D04355 Glyoctamide
    D04356 Glyparamide
    D06186 Tolpyrramide
  DG01735 Glinide
    D00594 Repaglinide
    D01111 Nateglinide
    D01854 Mitiglinide calcium hydrate
  D11807 Imeglimin hydrochloride
  DG01601 DPP-4 inhibitor
    DG00118 Sitagliptin
      D08516 Sitagliptin
      D06645 Sitagliptin phosphate
      D12294 Sitagliptin phosphate
      D13055 Sitagliptin hydrochloride
    D07080 Vildagliptin
    DG00119 Saxagliptin
      D08996 Saxagliptin
      D09753 Saxagliptin hydrate
      D10262 Saxagliptin hydrochloride
    D06553 Alogliptin benzoate
    DG03274 Linagliptin
      D09566 Linagliptin
      D12703 Linagliptin hydrate
    D10502 Gemigliptin
    D11023 Evogliptin
    DG01283 Teneligliptin
      D08616 Teneligliptin
      D09756 Teneligliptin hydrobromide hydrate
      D11968 Teneligliptin hydrobromide
    DG01284 Trelagliptin
      D10178 Trelagliptin
      D10179 Trelagliptin succinate
    D09780 Anagliptin
    D10317 Omarigliptin
    DG01281 Carmegliptin
      D08631 Carmegliptin
      D09326 Carmegliptin dihydrochloride
    DG01282 Dutogliptin
      D09333 Dutogliptin
      D09334 Dutogliptin tartrate
    D06578 Denagliptin tosylate
    D09625 Gosogliptin
  DG01493 GLP-1 receptor agonist
    D04121 Exenatide
    D06404 Liraglutide
    D09729 Lixisenatide
    D08843 Albiglutide
    D09889 Dulaglutide
    D10025 Semaglutide
    D11924 Beinaglutide
    D11360 Tirzepatide
    DG03125 Danuglipron
      D11910 Danuglipron
      D11911 Danuglipron tromethamine
    DG03257 Orforglipron
      D12536 Orforglipron
      D12529 Orforglipron calcium
    DG03281 Lotiglipron
      D12555 Lotiglipron
      D12735 Lotiglipron tromethamine
    DG03364 Naperiglipron
      D13181 Naperiglipron
      D13182 Naperiglipron erbumine
    DG03376 Aleniglipron
      D13248 Aleniglipron
      D13249 Aleniglipron L-alginine
    D09723 Taspoglutide
    D10970 Pegapamodutide
    D12225 Mazdutide
    D12341 Vurolenatide
    D12861 Pemvidutide
    D12898 Survodutide
    D13216 Bofanglutide
  DG01663 alpha-Glucosidase inhibitor
    D00216 Acarbose
    D00625 Miglitol
    D01665 Voglibose
    DG01280 Duvoglustat
      D09605 Duvoglustat
      D09606 Duvoglustat hydrochloride
    D03342 Camiglibose
    D09779 Emiglitate
  DG01794 SGLT2 inhibitor
    DG00122 Dapagliflozin
      D08897 Dapagliflozin
      D09763 Dapagliflozin propanediol
    D09592 Canagliflozin
    D10459 Empagliflozin
    DG02836 Ertugliflozin
      D10313 Ertugliflozin
      D11043 Ertugliflozin pidolate
    DG01248 Ipragliflozin
      D10196 Ipragliflozin
      D10200 Ipragliflozin L-proline
    D10669 Sotagliflozin
    D10195 Luseogliflozin hydrate
    D10865 Bexagliflozin
    D13015 Enavogliflozin
    D09978 Tofogliflozin
    D06641 Sergliflozin etabonate
    D10055 Remogliflozin etabonate
  DG00120 Pramlintide
    D05594 Pramlintide
    D05595 Pramlintide acetate
  D09744 Pioglitazone hydrochloride and metformin hydrochloride
  DG03033 Combination of metformin and sulfonylurea
    D10265 Glipizide and metformin hydrochloride
    D10266 Glyburide and metformin hydrochloride
  DG03032 Combination of metformin and DPP-4 inhibitor
    D10261 Metformin hydrochloride and sitagliptin phosphate
    D10743 Vildagliptin and metformin hydrochloride
    D10263 Metformin hydrochloride and saxagliptin hydrochloride
    D10264 Linagliptin and metformin hydrochloride
    D10253 Alogliptin benzoate and metformin hydrochloride
    D11109 Anagliptin and Metformin hydrochloride
  DG03034 Combination of metformin and SGLT2 inhibitor
    D10586 Dapagliflozin and metformin
    D10587 Canagliflozin and metformin
    D10752 Empagliflozin and metformin
    D11067 Ertugliflozin and metformin
  D09848 Pioglitazone hydrochloride and glimepiride tablets
  D10159 Alogliptin benzoate and pioglitazone hydrochloride
  D10160 Mitiglinide calcium hydrate and voglibose
  DG03035 Combination of DPP-4 inhibitor and SGLT2 inhibitor
    D10588 Empagliflozin and linagliptin
    D10826 Saxagliptin and dapagliflozin
    D11066 Ertugliflozin and sitagliptin
    D10897 Teneligliptin and canagliflozin
    D11064 Sitagliptin and ipragliflozin
  DG03228 Combination of metformin, DPP-4 inhibitor and SGLT2 inhibitor
    D11711 Dapagliflozin, metformin and saxagliptin
    D11856 Empagliflozin, linagliptin and metformin hydrochloride
  D10244 Metformin hydrochloride and rosiglitazone maleate
  D10500 Metformin hydrochloride and repaglinide
  D04403 Guar gum
  DG00121 Benfluorex
    D07192 Benfluorex
    D07508 Benfluorex hydrochloride
DG03355 Oxyntomodulin analog
  D10970 Pegapamodutide
  D11304 Cotadutide
  D11607 Efinopegdutide
  D12225 Mazdutide
  D12861 Pemvidutide
  D12898 Survodutide

Hypolipidemic agent:
DG01946 Hypolipidemic agent
  DG01660 HMG-CoA reductase inhibitor
    D00434 Simvastatin
    D00359 Lovastatin
    DG00353 Pravastatin
      D08410 Pravastatin
      D00893 Pravastatin sodium
    DG00354 Fluvastatin
      D07983 Fluvastatin
      D00892 Fluvastatin sodium
    DG00355 Atorvastatin
      D07474 Atorvastatin
      D00887 Atorvastatin calcium anhydorous
      D02258 Atorvastatin calcium
      D11095 Atorvastatin calcium propylene glycol solvate
    DG00356 Cerivastatin
      D07661 Cerivastatin
      D00889 Cerivastatin sodium
    DG00357 Rosuvastatin
      D08492 Rosuvastatin
      D01915 Rosuvastatin calcium
    DG01838 Pitavastatin
      D01862 Pitavastatin calcium
      D10568 Pitavastatin calcium hydrate
      D11092 Pitavastatin magnesium
    D03601 Crilvastatin
    D03643 Dalvastatin
    D03816 Tenivastatin calcium
  DG01945 Bile acid sequestrant
    D02690 Cholestyramine resin
    DG00359 Colestipol
      C06925 Colestipol
      D07771 Colestipol
      D02113 Colestipol hydrochloride
    DG00360 Colextran
      D07744 Colextran
      D07745 Colextran hydrochloride
    DG00361 Colesevelam
      D07743 Colesevelam
      D03582 Colesevelam hydrochloride
    D01934 Colestilan chloride
  DG03128 Anti-PCSK9 antibody and siRNA
    D10557 Evolocumab
    D10335 Alirocumab
    DG03216 Inclisiran
      D11931 Inclisiran
      D12293 Inclisiran sodium
    D13095 Lerodalcibep
    D10621 Bococizumab
    D11398 Frovocimab
  DG01733 PPAR alpha agonist
    DG01547 Fibrate
      DG00358 Clofibrate
        D00279 Clofibrate
        D01208 Aluminum clofibrate
        D07724 Magnesium clofibrate
      D01366 Bezafibrate
      D00334 Gemfibrozil
      DG01548 Fenofibrate
        D00565 Fenofibrate
        D08890 Choline fenofibrate
      D01212 Simfibrate
      D07186 Ronifibrate
      D03521 Ciprofibrate
      D07187 Etofibrate
      D07188 Clofibride
      D10711 Pemafibrate
      D01300 Clinofibrate
      D04411 Halofenate
      D04736 Lifibrate
      D04737 Lifibrol
      D05102 Nafenopin
      D06102 Theofibrate
      D06133 Tibric acid
      D06209 Treloxinate
      D07529 Binifibrate
      D07723 Clofibric acid
      D11579 Fenofibric acid
  D01754 Niceritrol
  D00476 Probucol
  D05255 Omega-3-acid ethyl esters
  D01966 Ezetimibe
  DG00362 Lomitapide
    D09637 Lomitapide
    D09638 Lomitapide mesylate
  D10691 Bempedoic acid
  D10385 Ezetimibe and atorvastatin
  D08488 Amlodipine besilate and atorvastatin calcium
  D04267 Polyenephosphatidyl choline
  D01234 Pantethine
  D01530 Tocopherol nicotinate
  D01913 Riboflavin butyrate
  D03343 Dextran sulfate sodium sulfur 5
  D01291 Nicomol
  D01892 Icosapent ethyl
  D04268 Elastase ES
  D01221 gamma Oryzanol
  D11520 Ezetimibe and rosuvastatin
  D12438 Pitavastatin calcium and ezetimibe

Cardiovascular agent:
DG01925 Renin-angiotensin system inhibitor
  DG01501 Angiotensin-converting enzyme inhibitor
    D00251 Captopril
    DG00335 Enalapril
      D07892 Enalapril
      D00621 Enalapril maleate
    DG00336 Lisinopril
      D08131 Lisinopril
      D00362 Lisinopril
    DG00337 Perindopril
      D03753 Perindopril
      D00624 Perindopril erbumine
      D11580 Perindopril arginine
    D00421 Ramipril
    DG00338 Quinapril
      D03752 Quinapril
      D00459 Quinapril hydrochloride
    DG00339 Benazepril
      D07499 Benazepril
      D00620 Benazepril hydrochloride
    DG00340 Cilazapril
      D07699 Cilazapril
      D01069 Cilazapril
    DG00341 Fosinopril
      D07992 Fosinopril
      D00622 Fosinopril sodium
    D00383 Trandolapril
    DG00342 Spirapril
      D08529 Spirapril
      D03765 Spirapril hydrochloride
    DG00343 Delapril
      D07781 Delapril
      D01667 Delapril hydrochloride
    DG00344 Moexipril
      D08225 Moexipril
      D00623 Moexipril hydrochloride
    DG00345 Temocapril
      D08566 Temocapril
      D01119 Temocapril hydrochloride
    DG00346 Zofenopril
      D08688 Zofenopril
      D03767 Zofenopril calcium
    DG00347 Imidapril
      D08068 Imidapril
      D01549 Imidapril hydrochloride
    D01900 Alacepril
    D03769 Enalaprilat
    D03077 Benazeprilat
    D03440 Ceronapril
    D03756 Indolapril hydrochloride
    D03758 Libenzapril
    D03760 Pentopril
    D03763 Pivopril
    D03772 Fosinoprilat
    D03773 Quinaprilat
    D03775 Spiraprilat
    D03776 Zofenoprilat arginine
    D06076 Teprotide
  DG01923 Renin inhibitor
    D09038 Remikiren
    DG00352 Aliskiren
      D03208 Aliskiren
      D06412 Aliskiren fumarate
    D03738 Enalkiren
    D03741 Ditekiren
    D03743 Terlakiren
    D03745 Zankiren hydrochloride
  DG01495 Angiotensin II receptor antagonist
    DG00348 Losartan
      D08146 Losartan
      D00357 Losartan potassium
    DG00349 Eprosartan
      D04040 Eprosartan
      D02082 Eprosartan mesylate
    D00400 Valsartan
    D00523 Irbesartan
    D06010 Tasosartan
    DG00350 Candesartan
      D00522 Candesartan
      D00626 Candesartan cilexetil
    D00627 Telmisartan
    DG01544 Olmesartan
      D05246 Olmesartan
      D01204 Olmesartan medoxomil
    DG00351 Azilsartan
      D08864 Azilsartan
      D08067 Azilsartan medoxomil
      D08865 Azilsartan kamedoxomil
    D10556 Fimasartan
    D01922 Pratosartan
    D04126 Saralasin acetate
    D04243 Forasartan
    D05801 Saprisartan potassium
  D10276 Captopril and hydrochlorothiazide
  D10277 Enalapril maleate and hydrochlorothiazide
  D10268 Hydrochlorothiazide and lisinopril
  D10278 Quinapril hydrochloride and hydrochlorothiazide
  D10279 Benazepril hydrochloride and hydrochlorothiazide
  D10280 Fosinopril and hydrochlorothiazide
  D10281 Moexipril hydrochloride and hydrochlorothiazide
  D11581 Perindopril and amlodipine
  D10282 Trandolapril and verapamil hydrochloride
  D07895 Losartan potassium and hydrochlorothiazide
  D10283 Eprosartan mesylate and hydrochlorothiazide
  D09197 Valsartan and hydrochlorothiazide
  D10249 Irbesartan and hydrochlorothiazide
  D10480 Irbesartan and trichlormethiazide
  D09196 Candesartan cilexetil and hydrochlorothiazide
  D09219 Telmisartan and hydrochlorothiazide
  D10284 Olmesartan medoxomil and hydrochlorothiazide
  D10589 Azilsartan medoxomil and chlorthalidone
  D09745 Valsartan and amlodipine besilate
  D10285 Amlodipine besylate and olmesartan medoxomil
  D09743 Telmisartan and amlodipine besilate
  D10243 Irbesartan and amlodipine besilate
  D07569 Candesartan cilexetil and anmlodipine besylate
  D10286 Amlodipine, valsartan and hydrochlorothiazide
  D10287 Aliskiren hemifumarate and valsartan
  D10288 Olmesartan medoxomil, amlodipine besylate and hydrochlorothiazide
  D10226 Sacubitril valsartan sodium hydrate
  D11388 Nebivolol and valsartan
  D10805 Telmisartan, amlodipine and hydrochlorothiazide
  D09594 Olmesartan medoxomil and azelnidipine
  D10524 Azilsartan and amlodipine besilate
  D10525 Valsartan and cilnidipine
DG01575 Calcium channel blocker
  DG01496 Calcium channel L type blocker
    DG00322 Amlodipine
      D07450 Amlodipine
      D00615 Amlodipine besylate
      D02914 Amlodipine maleate
      D11881 Amlodipine benzoate
    D00319 Felodipine
    D00349 Isradipine
    DG00323 Nicardipine
      D08270 Nicardipine
      D00617 Nicardipine hydrochloride
    D00437 Nifedipine
    D00438 Nimodipine
    D00618 Nisoldipine
    D00629 Nitrendipine
    D04657 Lacidipine
    D01908 Nilvadipine
    DG00324 Manidipine
      D08155 Manidipine
      D01553 Manidipine hydrochloride
    DG00325 Barnidipine
      D07494 Barnidipine
      D01104 Barnidipine hydrochloride
    D01173 Cilnidipine
    DG00327 Benidipine
      D07509 Benidipine
      D02045 Benidipine hydrochloride
    D08892 Clevidipine
    DG00329 Verapamil
      D02356 Verapamil
      D00619 Verapamil hydrochloride
    DG00330 Gallopamil
      D08009 Gallopamil
      D01969 Gallopamil hydrochloride
    D10932 Etripamil
    DG00331 Diltiazem
      D07845 Diltiazem
      D00616 Diltiazem hydrochloride
      D03830 Diltiazem malate
    DG00332 Fendiline
      D07185 Fendiline
      D07943 Fendiline hydrochloride
    DG00333 Bepridil
      D07520 Bepridil
      D00631 Bepridil hydrochloride
    DG00334 Perhexiline
      D08340 Perhexiline
      D05442 Perhexiline maleate
    DG00207 Dronedarone
      D02537 Dronedarone
      D03914 Dronedarone hydrochloride
    D00537 Topiramate
    DG01382 Efonidipine
      D07886 Efonidipine
      D01604 Efonidipine hydrochloride ethanolate
    D01145 Azelnidipine
    D01562 Aranidipine
    D03655 Darodipine
    D09789 Kirenidipine hydrochloride
  DG01572 Calcium channel N type blocker
    D01173 Cilnidipine
    DG00832 Ziconotide
      D06363 Ziconotide
      D08686 Ziconotide acetate
  DG01573 Calcium channel T type blocker
    DG00328 Mibefradil
      D08217 Mibefradil
      D05024 Mibefradil dihydrochloride
    DG00803 Prilocaine
      D00553 Prilocaine
      D01243 Prilocaine hydrochloride
    D00539 Ethosuximide
    DG00849 Valproic acid
      D00399 Valproic acid
      D00304 Divalproex sodium
      D00710 Valproate sodium
      D08667 Calcium valproate
    D00538 Zonisamide
    D02630 Penfluridol
    DG01006 Flunarizine
      D07971 Flunarizine
      D01303 Flunarizine hydrochloride
    DG01382 Efonidipine
      D07886 Efonidipine
      D01604 Efonidipine hydrochloride ethanolate
    D01562 Aranidipine
  DG00326 Lercanidipine
    D08111 Lercanidipine
    D01849 Lercanidipine hydrochloride
  D04733 Lidoflazine
  D02629 Fluspirilene
  D02633 Lomerizine hydrochloride
  DG02931 Brovincamine
    D07545 Brovincamine
    D01656 Brovincamine fumarate
  D01933 Vatanidipine hydrochloride
  D03067 Belfosdil
  D03536 Clentiazem maleate
  D04193 Flordipine
  D04260 Fostedil
  D06060 Teludipine hydrochloride
DG01466 Adrenergic receptor antagonist
  DG01465 alpha-Adrenergic receptor antagonist
    DG01457 alpha1-Adrenergic receptor antagonist
      DG00253 Prazosin
        D08411 Prazosin
        D00609 Prazosin hydrochloride
      DG00254 Indoramin
        D04531 Indoramin
        D04532 Indoramin hydrochloride
      DG00255 Trimazosin
        D08212 Trimazosin
        D06234 Trimazosin hydrochloride
      DG00256 Doxazosin
        D07874 Doxazosin
        D00608 Doxazosin mesylate
      DG00257 Urapidil
        D01333 Urapidil
        D08662 Urapidil hydrochloride
      DG00265 Ketanserin
        D02363 Ketanserin
        D08099 Ketanserin tartrate
      DG00283 Nicergoline
        D01290 Nicergoline
        D08271 Nicergoline tartrate
      DG00287 Moxisylyte
        D08239 Moxisylyte
        D01571 Moxisylyte hydrochloride
      DG00292 Ifenprodil
        D08064 Ifenprodil
        D01445 Ifenprodil tartrate
      DG00489 Alfuzosin
        D07124 Alfuzosin
        D01692 Alfuzosin hydrochloride
      DG00490 Tamsulosin
        D08560 Tamsulosin
        D01024 Tamsulosin hydrochloride
      DG00491 Terazosin
        D08569 Terazosin
        D00610 Terazosin hydrochloride
        D11585 Terazosin hydrochloride anhydrous
      D01965 Silodosin
      DG00898 Olanzapine
        D00454 Olanzapine
        D06623 Olanzapine pamoate
      DG01316 Bunazosin
        D07550 Bunazosin
        D01887 Bunazosin hydrochloride
      D01674 Naftopidil
      D04184 Fiduxosin hydrochloride
      D05395 Pelanserin hydrochloride
    DG01460 alpha2-Adrenergic receptor antagonist
      DG00485 Yohimbine
        D08685 Yohimbine
        D06671 Yohimbine hydrochloride
      DG00867 Chlorpromazine
        D00270 Chlorpromazine
        D00789 Chlorpromazine hydrochloride
        D03274 Chlorpromazine hibenzate
        D04034 Chlorpromazine phenolphthalinate
        D09819 Chlorpromazine tannate
      DG00951 Mianserin
        D08216 Mianserin
        D01358 Mianserin hydrochloride
      DG02838 Mirtazapine
        D00563 Mirtazapine
        D11056 Mirtazapine hydrate
      DG01231 Setiptiline
        D08511 Setiptiline
        D02034 Setiptiline maleate
      D02569 Sunepitron hydrochloride
      D02972 Aptazapine maleate
      D03002 Atipamezole
      D03672 Delequamine hydrochloride
      D04223 Fluparoxan hydrochloride
      D04514 Imiloxan hydrochloride
    DG00280 Phentolamine
      D08362 Phentolamine
      D00509 Phentolamine mesylate
    DG00281 Tolazoline
      D08614 Tolazoline
      D00997 Tolazoline hydrochloride
    DG00285 Phenoxybenzamine
      D08358 Phenoxybenzamine
      D00507 Phenoxybenzamine hydrochloride
  DG01464 beta-Adrenergic receptor antagonist (Beta blocker)
    DG01461 beta1-Adrenergic receptor antagonist
      D05587 Practolol
      DG00313 Metoprolol
        D02358 Metoprolol
        D00601 Metoprolol tartrate
        D00635 Metoprolol succinate
        D05011 Metoprolol fumarate
      D00235 Atenolol
      DG00314 Acebutolol
        D02338 Acebutolol
        D00597 Acebutolol hydrochloride
      DG00315 Betaxolol
        D07526 Betaxolol
        D00598 Betaxolol hydrochloride
      DG00316 Bisoprolol
        D02342 Bisoprolol
        D00634 Bisoprolol fumarate
      DG00317 Celiprolol
        D07660 Celiprolol
        D01741 Celiprolol hydrochloride
      DG00318 Esmolol
        D07916 Esmolol
        D00644 Esmolol hydrochloride
      D06646 Epanolol
      D01471 Esatenolol
      DG00319 Nebivolol
        D05127 Nebivolol
        D06622 Nebivolol hydrochloride
      D07184 Talinolol
      DG03235 Landiolol
        D12410 Landiolol
        D01847 Landiolol hydrochloride
      D03449 Cetamolol hydrochloride
      D03490 Cicloprolol hydrochloride
      D04710 Levobetaxolol hydrochloride
    DG01462 beta2-Adrenergic receptor antagonist
      D03170 Bucindolol hydrochloride
      D03198 Butoxamine hydrochloride
      D07608 Carazolol
    DG00303 Alprenolol
      D07156 Alprenolol
      D01182 Alprenolol hydrochloride
    DG00304 Oxprenolol
      D08318 Oxprenolol
      D01806 Oxprenolol hydrochloride
    D00513 Pindolol
    DG00305 Propranolol
      D08443 Propranolol
      D00483 Propranolol hydrochloride
    DG00306 Timolol
      D08600 Timolol
      D00378 Timolol
      D00603 Timolol maleate
    DG00307 Sotalol
      D08525 Sotalol
      D01026 Sotalol hydrochloride
    D00432 Nadolol
    D07181 Mepindolol
    DG00308 Carteolol
      D07624 Carteolol
      D00599 Carteolol hydrochloride
    DG00309 Tertatolol
      D07182 Tertatolol
      D08572 Tertatolol hydrochloride
    DG00310 Bopindolol
      D07537 Bopindolol
      D01794 Bopindolol malonate
    DG00311 Bupranolol
      D07590 Bupranolol
      D01454 Bupranolol hydrochloride
    DG00312 Penbutolol
      D08074 Penbutolol
      D00602 Penbutolol sulfate
    D07183 Cloranolol
    DG01136 Levobunolol
      D08115 Levobunolol
      D01025 Levobunolol hydrochloride
    DG01137 Metipranolol
      D02374 Metipranolol
      D02081 Metipranolol hydrochloride
    DG01138 Befunolol
      D07496 Befunolol
      D01512 Befunolol hydrochloride
    DG01317 Medroxalol
      D04888 Medroxalol
      D04889 Medroxalol hydrochloride
    DG01322 Tilisolol
      D08598 Tilisolol
      D01795 Tilisolol hydrochloride
    DG01323 Indenolol
      D08078 Indenolol
      D01958 Indenolol hydrochloride
    D01492 Bucumolol hydrochloride
    D01504 Bufetolol hydrochloride
    D02389 Primidolol
    D02765 Adaprolol maleate
    D02834 Alprenoxime hydrochloride
    D03177 Bunolol hydrochloride
    D03729 Dexpropranolol hydrochloride
    D03759 Diacetolol hydrochloride
    D04190 Flestolol sulfate
    D05345 Pamatolol sulfate
    D09843 Beradilol monoethyl maleate
  DG03180 alpha1 and beta-Adrenergic receptor antagonist
    DG00320 Labetalol
      D08106 Labetalol
      D00600 Labetalol hydrochloride
    DG00321 Carvedilol
      D00255 Carvedilol
      D03415 Carvedilol phosphate
    D01369 Bevantolol hydrochloride
    DG01302 Amosulalol
      D07451 Amosulalol
      D01469 Amosulalol hydrochloride
    DG01303 Arotinolol
      D07465 Arotinolol
      D01830 Arotinolol hydrochloride
    D01691 Nipradilol
    D01444 Bunitrolol hydrochloride
DG01738 Centrally-acting antiadrenergic
  DG01737 Rauwolfia alkaloid
    D00198 Rescinnamine
    D00197 Reserpine
    D05705 Rauwolfia serpentina
    D08194 Deserpidine
    D07166 Methoserpidine
    D07167 Bietaserpine (prop.INN)
    D01659 Syrosingopine
    D01950 Dimethylaminoethyl reserpilinate dihydrochloride
  DG00248 Methyldopa (levorotatory)
    D08205 Methyldopa
    D00405 Methyldopa
  DG00249 Clonidine
    D00281 Clonidine
    D00604 Clonidine hydrochloride
  DG00250 Guanfacine
    D08031 Guanfacine
    D00606 Guanfacine hydrochloride
  D07168 Tolonidine
  D05087 Moxonidine
  D08482 Rilmenidine
  DG01230 Guanabenz
    D04375 Guanabenz
    D00605 Guanabenz acetate
DG01739 Peripherally-acting antiadrenergic
  DG00253 Prazosin
    D08411 Prazosin
    D00609 Prazosin hydrochloride
  DG00254 Indoramin
    D04531 Indoramin
    D04532 Indoramin hydrochloride
  DG00255 Trimazosin
    D08212 Trimazosin
    D06234 Trimazosin hydrochloride
  DG00256 Doxazosin
    D07874 Doxazosin
    D00608 Doxazosin mesylate
  DG00257 Urapidil
    D01333 Urapidil
    D08662 Urapidil hydrochloride
  D01603 Bethanidine sulfate
  DG00258 Guanethidine
    D08030 Guanethidine
    D02237 Guanethidine sulfate
    D04382 Guanethidine monosulfate
  D04399 Guanoxan sulfate
  DG00259 Debrisoquine
    C13650 Debrisoquin
    D03664 Debrisoquin sulfate
  D04386 Guanoclor sulfate
  D07169 Guanazodine
  D04398 Guanoxabenz
DG01695 Ganglion-blocking antiadrenergic
  DG00251 Trimetaphan
    C07174 Trimethaphan
    D00612 Trimetaphan camsilate
  DG00252 Mecamylamine
    C07511 Mecamylamine
    D00611 Mecamylamine hydrochloride
DG01502 Endothelin receptor antagonist
  D11441 Aprocitentan
  DG00266 Bosentan
    D07538 Bosentan
    D01227 Bosentan
  D07077 Ambrisentan
  DG00267 Sitaxentan
    D07171 Sitaxentan
    D08517 Sitaxentan sodium
  D10135 Macitentan
  DG03076 Clazosentan
    D11664 Clazosentan
    D07682 Clazosentan sodium
  D03009 Atrasentan hydrochloride
  D03953 Edonentan
  D04128 Fandosentan potassium
  D07741 Zibotentan
DG01703 Cardiotonic
  DG01698 Cardiac glycoside
    DG01697 Digitalis cardiac glycoside
      D06881 Acetyldigitoxin
      D07555 Acetyldigoxin
      D03819 Digitalis
      D00297 Digitoxin
      D00298 Digoxin
      D01972 Lanatoside C
      D01240 Deslanoside
      DG00191 Metildigoxin
        D09847 Metildigoxin
        D02587 Metildigoxin
      D07147 Gitoformate
      D02763 Actodigin
      D07556 beta-Acetyldigoxin
    DG01741 Scilla glycoside
      D01379 Proscillaridin
    DG01743 Strophantus glycoside
      D00112 G-Strophanthin
      C08859 Cymarin
  DG01702 Phenethylamine cardiotonic
    DG00210 Etilefrine
      D07931 Etilefrine
      D01573 Etilefrine hydrochloride
    DG00214 Norfenefrine
      D08286 Norfenefrine
      D01405 Norfenefrine hydrochloride
    DG00215 Phenylephrine
      D08365 Phenylephrine
      D00511 Phenylephrine hydrochloride
      D08366 Phenylephrine tartrate
      D08966 Phenylephrine bitartrate
    DG00217 Oxedrine
      D07148 Oxedrine
      D08308 Oxedrine tartrate
      D08309 Oxedrine hydrochloride
    DG00218 Metaraminol
      D08192 Metaraminol
      D01019 Metaraminol bitartrate
    DG00219 Methoxamine
      D08201 Methoxamine
      D01020 Methoxamine hydrochloride
    DG00220 Mephentermine
      D08180 Mephentermine
      D01018 Mephentermine sulfate
    DG00221 Prenalterol
      C07533 Prenalterol
      D05606 Prenalterol hydrochloride
    D07150 Gepefrine
    DG00224 Midodrine
      D08220 Midodrine
      D01307 Midodrine hydrochloride
    DG00225 Octopamine
      C04227 Octopamine
      D00178 Octopamine hydrochloride
    D07151 Cafedrine
    DG00227 Ephedrine
      D00124 Ephedrine
      D01386 Ephedrine hydrochloride
      D04018 Ephedrine sulfate
    D02901 Amidephrine mesylate
    D03485 Ciclafrine hydrochloride
    D08315 Oxilofrine hydrochloride
  DG01699 Catecholamine cardiotonic
    DG00211 Isoprenaline
      D08090 Isoprenaline
      D01390 Isoproterenol hydrochloride
      D02066 Isoproterenol sulfate
      D02150 l-Isoprenaline hydrochloride
    DG00212 Norepinephrine
      D00076 Noradrenaline
      D05206 Norepinephrine bitartrate
      D08284 Norepinephrine hydrochoride
      D09794 Norepinephrine hydrochloride
    DG00213 Dopamine
      D07870 Dopamine
      D00633 Dopamine hydrochloride
    DG00216 Dobutamine
      D03879 Dobutamine
      D00632 Dobutamine hydrochloride
      D03880 Dobutamine lactobionate
      D03881 Dobutamine tartrate
    D07149 Dimetofrine
    DG00222 Dopexamine
      D03891 Dopexamine
      D03892 Dopexamine hydrochloride
    DG00223 Ibopamine
      D04488 Ibopamine
      D08057 Ibopamine hydrochloride
    DG00225 Octopamine
      C04227 Octopamine
      D00178 Octopamine hydrochloride
    D02976 Arbutamine hydrochloride
    D07155 Theodrenaline
    DG00013 Epinephrine
      D00095 Epinephrine
      D00996 Epinephrine hydrochloride
      D02149 Epinephrine bitartrate
    D01903 Docarpamine
    D02614 Denopamine
    D03195 Butopamine
    D04708 Levdobutamine lactobionate
  DG01610 Xanthine-type cardiotonics
    D07151 Cafedrine
    D07155 Theodrenaline
    D07933 Etofylline
  DG01757 Amrinone type cardiotonic
    DG00228 Amrinone
      D00231 Inamrinone
      D02084 Inamrinone ethylenelactate
    DG00229 Milrinone
      D00417 Milrinone
      D02085 Milrinone lactate
    DG01396 Olprinone
      D08294 Olprinone
      D02042 Olprinone hydrochloride hydrate
    D01198 Toborinone
    D01690 Vesnarinone
    D03072 Bemarinone hydrochloride
    D04884 Medorinone
    D05403 Pelrinone hydrochloride
  DG01758 Pimobendan type cardiotonic
    D04720 Levosimendan
    D01133 Pimobendan
    D03075 Bemoradan
    D04508 Imazodan hydrochloride
    D04529 Indolidan
    D05612 Prinoxodan
  D01304 Amezinium metilsulfate
  D04004 Enoximone
  DG00230 Bucladesine
    D07546 Bucladesine
    D01238 Bucladesine sodium
  DG00231 Xamoterol
    D06328 Xamoterol
    D06329 Xamoterol fumarate
  D01697 Colforsin daropate hydrochloride
DG01952 Vasopressin analog
  DG00496 Vasopressin
    D00101 Vasopressin
    D09820 Vasopressin tannate
  D02983 Argipressin tannate
  DG00497 Desmopressin
    D00291 Desmopressin
    D02235 Desmopressin acetate
  D00366 Lypressin
  DG00498 Terlipressin
    D06672 Terlipressin
    D08571 Terlipressin acetate
  D07227 Ornipressin
  D04137 Felypressin
DG01456 Adrenergic receptor agonist
  DG01455 beta-Adrenergic receptor agonist
    DG01451 beta1-Adrenergic receptor agonist
      DG00204 Amiodarone
        D02910 Amiodarone
        D00636 Amiodarone hydrochloride
      DG00216 Dobutamine
        D03879 Dobutamine
        D00632 Dobutamine hydrochloride
        D03880 Dobutamine lactobionate
        D03881 Dobutamine tartrate
      D02614 Denopamine
      D03195 Butopamine
      D04708 Levdobutamine lactobionate
    DG01452 beta2-Adrenergic receptor agonist
      DG00222 Dopexamine
        D03891 Dopexamine
        D03892 Dopexamine hydrochloride
      DG00277 Isoxsuprine
        D08092 Isoxsuprine
        D01748 Isoxsuprine hydrochloride
        D08093 Isoxsuprine lactate
      DG01044 Orciprenaline
        D08300 Orciprenaline
        D00685 Metaproterenol sulfate
        D04954 Metaproterenol polistirex
      DG01045 Albuterol
        D02147 Albuterol
        D00683 Albuterol sulfate
      DG01046 Terbutaline
        D08570 Terbutaline
        D00688 Terbutaline sulfate
      DG00451 Fenoterol
        D04157 Fenoterol
        D01428 Fenoterol hydrobromide
      D05730 Rimiterol hydrobromide
      DG01047 Hexoprenaline
        D08039 Hexoprenaline
        D02396 Hexoprenaline sulfate
      DG01234 Isoetharine
        D04625 Isoetharine
        D02093 Isoetharine hydrochloride
        D04626 Isoetharine mesylate
      DG01048 Pirbuterol
        D08387 Pirbuterol
        D00686 Pirbuterol acetate
        D01349 Pirbuterol hydrochloride
      DG01049 Tretoquinol
        D08629 Tretoquinol
        D01978 Trimetoquinol hydrochloride
        D05037 Trimetoquinol hydrochloride hydrate
      D03402 Carbuterol hydrochloride
      DG01050 Tulobuterol
        D02151 Tulobuterol
        D01362 Tulobuterol hydrochloride
      DG01051 Salmeterol
        D05792 Salmeterol
        D00687 Salmeterol xinafoate
      DG01052 Formoterol
        D07990 Formoterol
        D01373 Formoterol fumarate
        D05277 Formoterol fumarate hydrate
      DG01053 Clenbuterol
        D07713 Clenbuterol
        D01360 Clenbuterol hydrochloride
      DG01054 Reproterol
        D08474 Reproterol
        D05718 Reproterol hydrochloride
      DG01055 Procaterol
        D08424 Procaterol
        D02404 Procaterol hydrochloride
        D05366 Procaterol hydrochloride hydrate
      DG01056 Bitolterol
        D07534 Bitolterol
        D00684 Bitolterol mesylate
      DG01057 Indacaterol
        D09318 Indacaterol
        D09319 Indacaterol maleate
        D11009 Indacaterol acetate
      DG01058 Olodaterol
        D10145 Olodaterol
        D10020 Olodaterol hydrochloride
      D01635 Methoxyphenamine hydrochloride
      DG01060 Bambuterol
        D07377 Bambuterol
        D07489 Bambuterol hydrochloride
      DG00450 Ritodrine
        D02359 Ritodrine
        D01263 Ritodrine hydrochloride
      DG01233 Arformoterol
        D07463 Arformoterol
        D02981 Arformoterol tartrate
      DG01235 Levalbuterol
        D08124 Levosalbutamol
        D02281 Levalbuterol hydrochloride
        D04701 Levalbuterol sulfate
        D04703 Levalbuterol tartrate
      DG01232 Abediterol
        D10219 Abediterol
        D10220 Abediterol napadisylate
      DG01236 Vilanterol
        D09696 Vilanterol
        D09697 Vilanterol trifenatate
      D01589 Mabuterol hydrochloride
      D01835 Clorprenaline hydrochloride
      D03587 Colterol mesylate
      D05476 Picumeterol fumarate
      D05691 Ractopamine hydrochloride
      D05832 Sibenadet hydrochloride
      D06374 Zinterol hydrochloride
      D08945 Milveterol hydrochloride
    DG01453 beta3-Adrenergic receptor agonist
      D10533 Umeclidinium bromide and vilanterol
      D09535 Mirabegron
      DG01237 Amibegron
        D08850 Amibegron
        D08851 Amibegron hydrochloride
      D02702 Talibegron hydrochloride
      D05879 Solabegron hydrochloride
      D09344 Fasobegron
      D09732 Ritobegron ethyl hydrochloride
    DG00211 Isoprenaline
      D08090 Isoprenaline
      D01390 Isoproterenol hydrochloride
      D02066 Isoproterenol sulfate
      D02150 l-Isoprenaline hydrochloride
    D05606 Prenalterol hydrochloride
    D02976 Arbutamine hydrochloride
    D03502 Cimaterol
  DG01450 alpha-Adrenergic receptor agonist
    DG01448 alpha1-Adrenergic receptor agonist
      DG00214 Norfenefrine
        D08286 Norfenefrine
        D01405 Norfenefrine hydrochloride
      DG00215 Phenylephrine
        D08365 Phenylephrine
        D00511 Phenylephrine hydrochloride
        D08366 Phenylephrine tartrate
        D08966 Phenylephrine bitartrate
      DG00219 Methoxamine
        D08201 Methoxamine
        D01020 Methoxamine hydrochloride
      DG00224 Midodrine
        D08220 Midodrine
        D01307 Midodrine hydrochloride
      DG01029 Oxymetazoline
        D08322 Oxymetazoline
        D01022 Oxymetazoline hydrochloride
      DG01030 Tetryzoline
        D08578 Tetryzoline
        D00756 Tetrahydrozoline nitrate
        D01023 Tetrahydrozoline hydrochloride
      DG01032 Naphazoline
        D08253 Naphazoline
        D00743 Naphazoline hydrochloride
        D01021 Naphazoline nitrate
      DG00016 Adrenalone
        D02774 Adrenalone
        D07560 Adrenalone hydrochloride
      D02901 Amidephrine mesylate
      D06394 Dabuzalgron hydrochloride
      D09784 Garomefrine hydrochloride
    DG01449 alpha2-Adrenergic receptor agonist
      DG00926 Dexmedetomidine
        D00514 Dexmedetomidine
        D01205 Dexmedetomidine hydrochloride
      DG01001 Lofexidine
        D08141 Lofexidine
        D04765 Lofexidine hydrochloride
      DG00248 Methyldopa (levorotatory)
        D08205 Methyldopa
        D00405 Methyldopa
      DG00249 Clonidine
        D00281 Clonidine
        D00604 Clonidine hydrochloride
      DG00250 Guanfacine
        D08031 Guanfacine
        D00606 Guanfacine hydrochloride
      DG00442 Brimonidine
        D07540 Brimonidine
        D02076 Brimonidine tartrate
      DG00773 Tizanidine
        D08611 Tizanidine
        D00776 Tizanidine hydrochloride
      DG01130 Apraclonidine
        D07461 Apraclonidine
        D01008 Apraclonidine hydrochloride
      DG01318 Detomidine
        D07795 Detomidine
        D03702 Detomidine hydrochloride
      DG01320 Medetomidine
        D08165 Medetomidine
        D04883 Medetomidine hydrochloride
      DG01321 Xylazine
        D08683 Xylazine
        D06344 Xylazine hydrochloride
      D02388 Levonordefrin
      D08487 Romifidine
    DG00217 Oxedrine
      D07148 Oxedrine
      D08308 Oxedrine tartrate
      D08309 Oxedrine hydrochloride
    DG00218 Metaraminol
      D08192 Metaraminol
      D01019 Metaraminol bitartrate
    DG03315 Dibutepinephrine
      D12934 Dibutepinephrine
      D12935 Dibutepinephrine hydrochloride
    D00607 Guanadrel sulfate
  DG00212 Norepinephrine
    D00076 Noradrenaline
    D05206 Norepinephrine bitartrate
    D08284 Norepinephrine hydrochoride
    D09794 Norepinephrine hydrochloride
  DG00013 Epinephrine
    D00095 Epinephrine
    D00996 Epinephrine hydrochloride
    D02149 Epinephrine bitartrate
  DG00227 Ephedrine
    D00124 Ephedrine
    D01386 Ephedrine hydrochloride
    D04018 Ephedrine sulfate
  DG00207 Dronedarone
    D02537 Dronedarone
    D03914 Dronedarone hydrochloride
  DG01041 Phenylpropanolamine
    D08368 Phenylpropanolamine
    D01224 Phenylpropanolamine hydrochloride
    D05466 Phenylpropanolamine polistirex
  DG01042 Pseudoephedrine
    D08449 Pseudoephedrine
    D00485 Pseudoephedrine hydrochloride
    D05648 Pseudoephedrine polistirex
    D05649 Pseudoephedrine sulfate
  DG01129 Dipivefrine
    D02349 Dipivefrin
    D01017 Dipivefrin hydrochloride
  DG01229 Methylephedrine
    D08206 Methylephedrine
    D01952 L-Methylephedrine hydrochloride
    D02109 dl-Methylephedrine hydrochloride
    D09842 dl-Methylephedrine saccharinate
DG01951 Catecholamine adrenergic receptor agonist
  DG00211 Isoprenaline
    D08090 Isoprenaline
    D01390 Isoproterenol hydrochloride
    D02066 Isoproterenol sulfate
    D02150 l-Isoprenaline hydrochloride
  DG00212 Norepinephrine
    D00076 Noradrenaline
    D05206 Norepinephrine bitartrate
    D08284 Norepinephrine hydrochoride
    D09794 Norepinephrine hydrochloride
  DG00216 Dobutamine
    D03879 Dobutamine
    D00632 Dobutamine hydrochloride
    D03880 Dobutamine lactobionate
    D03881 Dobutamine tartrate
  DG00222 Dopexamine
    D03891 Dopexamine
    D03892 Dopexamine hydrochloride
  D02976 Arbutamine hydrochloride
  DG00013 Epinephrine
    D00095 Epinephrine
    D00996 Epinephrine hydrochloride
    D02149 Epinephrine bitartrate
  DG00248 Methyldopa (levorotatory)
    D08205 Methyldopa
    D00405 Methyldopa
  D05730 Rimiterol hydrobromide
  DG01047 Hexoprenaline
    D08039 Hexoprenaline
    D02396 Hexoprenaline sulfate
  DG01234 Isoetharine
    D04625 Isoetharine
    D02093 Isoetharine hydrochloride
    D04626 Isoetharine mesylate
  DG01056 Bitolterol
    D07534 Bitolterol
    D00684 Bitolterol mesylate
  DG00016 Adrenalone
    D02774 Adrenalone
    D07560 Adrenalone hydrochloride
  DG01129 Dipivefrine
    D02349 Dipivefrin
    D01017 Dipivefrin hydrochloride
  D02614 Denopamine
  DG01444 Racepinephrine
    D05688 Racepinephrine
    D05689 Racepinephrine hydrochloride
  D02388 Levonordefrin
  D03587 Colterol mesylate
  D04708 Levdobutamine lactobionate
DG01617 Catecholamine synthesis inhibitors
  D00197 Reserpine
  DG00248 Methyldopa (levorotatory)
    D08205 Methyldopa
    D00405 Methyldopa
  D00762 Metyrosine
  D00073 Hydroquinone
  D00558 Carbidopa
  DG01296 Benserazide
    D03082 Benserazide
    D01653 Benserazide hydrochloride
  D03787 Nepicastat hydrochloride
DG01507 Phosphodiesterase III inhibitor
  DG01757 Amrinone type cardiotonic
    DG00228 Amrinone
      D00231 Inamrinone
      D02084 Inamrinone ethylenelactate
    DG00229 Milrinone
      D00417 Milrinone
      D02085 Milrinone lactate
    DG01396 Olprinone
      D08294 Olprinone
      D02042 Olprinone hydrochloride hydrate
    D01198 Toborinone
    D01690 Vesnarinone
    D03072 Bemarinone hydrochloride
    D04884 Medorinone
    D05403 Pelrinone hydrochloride
  DG01758 Pimobendan type cardiotonic
    D04720 Levosimendan
    D01133 Pimobendan
    D03075 Bemoradan
    D04508 Imazodan hydrochloride
    D04529 Indolidan
    D05612 Prinoxodan
  D04004 Enoximone
  D01896 Cilostazol
  DG00727 Anagrelide
    D07455 Anagrelide
    D02933 Anagrelide hydrochloride
    D10255 Anagrelide hydrochloride hydrate
  D01385 Ibudilast
  D11743 Ensifentrine
  D04751 Lixazinone sulfate
DG01499 Adenylate cyclase activator
  DG02877 Colforsin
    D03584 Colforsin
    D01697 Colforsin daropate hydrochloride
DG01509 Phosphodiesterase V inhibitor
  DG00484 Sildenafil
    D08514 Sildenafil
    D02229 Sildenafil citrate
  D02008 Tadalafil
  DG00487 Vardenafil
    D08668 Vardenafil
    D02731 Vardenafil dihydrochoride
    D03260 Vardenafil hydrochloride hydrate
    D09989 Vardenafil hydrochloride
  D03217 Avanafil
  D10027 Udenafil
  D00302 Dipyridamole
  DG01258 Gisadenafil
    D09621 Gisadenafil
    D09622 Gisadenafil besylate
  D03657 Dasantafil
DG01532 Nicotinic cholinergic receptor agonist
  DG01133 Acetylcholine
    C01996 Acetylcholine
    D00999 Acetylcholine chloride
DG01583 ATP-sensitive potassium channel opener
  D01810 Nicorandil
  D00294 Diazoxide
  D00418 Minoxidil
  D05482 Pinacidil
  D02385 Levcromakalim
DG01657 Nitrovasodilator
  D00515 Nitroglycerin
  D01721 Pentaerythritol tetranitrate
  D05627 Propatyl nitrate
  DG01270 Isosorbide nitrate
    D00516 Isosorbide dinitrate
    D00630 Isosorbide mononitrate
  D01756 Trolnitrate phosphate
  D04051 Erythrityl tetranitrate
  D01810 Nicorandil
  D00517 Amyl nitrite
  D03553 Clonitrate
  D05430 Pentrinitrol
DG01653 Antiarrhythmics
  DG01652 Class I antiarrhythmic agent
    DG01649 Class Ia antiarrhythmic agent
      DG00192 Quinidine
        D08458 Quinidine
        D00642 Quinidine gluconate
        D00643 Quinidine polygalacturonate
        D02272 Quinidine sulfate
        D08459 Quinidine phenylethylbarbiturate
      DG00193 Procainamide
        D08421 Procainamide
        D00477 Procainamide hydrochloride
      DG00194 Disopyramide
        D00303 Disopyramide
        D00637 Disopyramide phosphate
      DG00195 Sparteine
        D01041 Sparteine
        D02239 Sparteine sulfate
      D00199 Ajmaline
